Reaction: O2 + 3,4-Dihydroxybenzoate <-> 4-Carboxy-2-hydroxymuconate semialdehyde (SABIO-RK)